Regulon: CymR regulon
Species: Anoxybacillus flavithermus WK1
Database: RegPrecise 3
Biological process: Cysteine metabolism
Effector: O-acetyl-L-serine; CysK, cysteine synthetase
Regulator family: Rrf2
Regulator locus tag: Aflv_0736
Regulog: CymR - Bacillales
Regulator type: Transcription factor
Regulation mode: repressor
Size: 16 genes in 6 operons
Method: comparative genomics reconstruction; positions are relative to the first gene's start codon

Regulated operons:
Operon cysL
  Site: CTATTCCTATAAATCAAGTATGTTTTA at -112 (score 5.4)
  cysL (Aflv_1598): Regulator of sulfur assimilation, activates cysJI expression
Operon yrrT-mtn-mccA-mccB-yrhC
  Site: TAATTCATACTATACTTATAGGAATTA at -36 (score 6.4)
  yrrT (Aflv_0758): SAM-dependent methyltransferase
  mtn (Aflv_0759): 5'-methylthioadenosine nucleosidase (EC 3.2.2.16) / S-adenosylhomocysteine nucleosidase (EC 3.2.2.9)
  mccA (Aflv_0760): Cystathionine beta-synthase (EC 4.2.1.22)
  mccB (Aflv_0761): Cystathionine gamma-lyase (EC 4.4.1.1)
  yrhC (Aflv_0762): Hypothetical protein
Operon cysJ-yvgQ
  Site: TAAAACATACTTGATTTATAGGAATAG at -48 (score 5.4)
  cysJ (Aflv_1597): Sulfite reductase [NADPH] flavoprotein alpha-component (EC 1.8.1.2)
  yvgQ (Aflv_1596): Sulfite reductase [NADPH] hemoprotein beta-component (EC 1.8.1.2)
Operon cysH-cysP
  Site: AAATTCCGATAGAAAAACTAGGATTGA at -100 (score 5.1)
  cysH (Aflv_0316): Phosphoadenylyl-sulfate reductase (EC 1.8.4.8)
  cysP (Aflv_0315): Sulfate permease, Pit-type
Operon sat-cysC-ylnD-sirB-sirC
  Site: TTAATCCTAGTTGTTTTATAAGAATAA at -48 (score 5.6)
  sat (Aflv_0314): Sulfate adenylyltransferase, dissimilatory-type (EC 2.7.7.4)
  cysC (Aflv_0313): Adenylylsulfate kinase (EC 2.7.1.25)
  ylnD (Aflv_0312): Uroporphyrinogen-III methyltransferase (EC 2.1.1.107)
  sirB (Aflv_0311): Sirohydrochlorin ferrochelatase (EC 4.99.1.4)
  sirC (Aflv_0310): Siroheme synthase / Precorrin-2 oxidase (EC 1.3.1.76)
Operon cysK
  Site: CAAATTCTATAAAAATACTCGGGATTA at -30 (score 5)
  cysK (Aflv_0065): Cysteine synthase (EC 2.5.1.47)
